Water Pollutants, Chemical
Mus musculus, Comparative Toxicogenomics Database, MeSH D014874

Water Pollutants, Chemical results in increased expression of mRNA:
- Abcc1, Adam17, Adh4, Angptl8, Aqp8, Asb13, Atp11a, Cd68, Cd79b, Cdc7, Cldn1, Col14a1, Creld2, Crip1, Crip2, Crot, Dbf4, Dctn3, Ddx17, Decr1, Dnajb11, Dnajc14, Dynll1, Elovl3, Ero1b, Evi2b, Gale, Gmfg, Gpd1, H2ax, H2-T18, Hmgcs1, Hsdl2, Hspa5, Hyou1, Inhbc, Insig2, Irf6, Krt23, Laptm5, Lasp1, LTO1, Ly96, Manf, Mgll, Mlec, Morf4l2, Msn, Nr1d1, Nr2f6, Pcolce2, Phf1, Pilra, Pkm, Plekhf1, Plin2, Pnkd, Pnpla7, Ppp2r3d, Prkca, Prkd3, Pth1r, Ptp4a3, Rabep2, Ramp1, Rpp25l, Saa3, Sec14l2, Sfi1, Sgk2, Sigmar1, Slc7a7, Spcs2, Tardbp, Tcf3, Tgm2, Tjp3, Tmem51, Tor4a, Tsc22d1, Tti2, Tuba1b, Tuba4a, Zfand2a, Zfand3 (PMID 22899542)
- Alas1, Arrdc3, Cfd, Dbp, E2f7, Esm1, Gnat1, H19, Igfbp6, Il1rap, Inhbb, Kif23, Pdlim3, Per1, Pfkfb3, Tppp3, Ypel1 (PMID 24525044)
- mt-Nd6, mt-Ta, mt-Tc, mt-Te, mt-Tf, mt-Th, mt-Tk, mt-Tl2, mt-Tn, mt-Tp, mt-Tq, mt-Tr, mt-Ts1, mt-Tt, mt-Tv, mt-Ty (PMID 25475078)

Water Pollutants, Chemical results in decreased expression of mRNA:
- Abhd15, Acsm3, Akap9, Aldh1l1, Ankrd17, Arid5b, Atr, B3galt1, Bach1, Brd3, Cdip1, Cflar, Chd4, Coa6, Cp, Crygd, Ctps2, Dag1, Dbt, Eif3c, Eif4ebp2, Enpp2, Eny2, Ext1, Fam187a, Fgfr1, Fmo2, Gfm1, Gpcpd1, Gpt2, Gspt2, Hoxd13, Il6ra, Klf9, Kmt2c, Limch1, Lmod2, Lpgat1, Miip, Nampt, Nat8f5, Ndufaf4, Nfil3, Npffr2, Nr2c1, Nr2c2, Pdcd6ip, Pdlim5, Pik3r1, Polr1a, Prodh, Prpf40a, Rasa1, Rock1, Senp6, Slc13a2, Smarca2, Smc6, Sptbn1, Srsf1, Sult1d1, Tdo2, Tgs1, Timp3, Tmem175, Top2b, Trib1, Trim2, Uri1, Usp1, Vac14, Wasl, Wfdc12, Wipi1, Wnt5b, Zbtb16, Zfp36l1, Zfp445 (PMID 22899542)
- Avpr1a, Bmal1, Cdca2, Chka, Clock, Cry1, Cstad, Cxadr, Dusp1, Egr1, Fam110c, Fos, Hmgcs1, Igfbp1, Lonrf3, Npas2, Nr4a1, Ripor2, Trim27, Zfp36 (PMID 24525044)
- Atp5mk, Cdkn1a, Cspp1, Dbi, Hp, Lbp, Mavs, Nfe2l2, Pnrc1, Ppp1r3c, Rnasek, Rps17, Sox9, Vtn (PMID 25475078)

Water Pollutants, Chemical affects the expression of mRNA:
- Atp2b2, Ca3, Cavin4, Cdc6, Clec2d, Elovl3, Gadd45g, Grm8, Hsd3b5, Krt20, Man2a2, Moxd1, Mt1, Mt2, Per2, Per3, Ppp1r9a, Rgs16, Slc34a2, Upp2, Usp2, Usp26 (PMID 24525044)
- Mir703, Rmrp, Snora73a, Snord87 (PMID 25475078)

Water Pollutants, Chemical results in increased secretion of protein:
- Alpl, Got1, Gpt (PMID 39475066)

Water Pollutants, Chemical affects the secretion of protein:
- Fshb, Lhb (PMID 39475066)

Water Pollutants, Chemical results in decreased expression of protein:
- Alb (PMID 22899542)

Water Pollutants, Chemical results in decreased activity of protein:
- Cat (PMID 39475066)

Interactions in context:
- Water Pollutants, Chemical promotes the reaction [LEP gene mutant form results in increased expression of ALAS1 mRNA] (PMID 24525044)
- Water Pollutants, Chemical promotes the reaction [LEP gene mutant form results in decreased expression of BMAL1 mRNA] (PMID 24525044)
- Water Pollutants, Chemical promotes the reaction [LEP gene mutant form results in increased expression of DBP mRNA] (PMID 24525044)
- Water Pollutants, Chemical promotes the reaction [LEP gene mutant form results in increased expression of PER1 mRNA] (PMID 24525044)

Effects on cell and tissue processes:
- Water Pollutants, Chemical results in decreased immune system development, in Immune System (PMID 29718478)
- Water Pollutants, Chemical results in increased negative regulation of catalase activity, in Liver (PMID 39475066)
- Water Pollutants, Chemical results in increased negative regulation of superoxide dismutase activity, in Liver (PMID 39475066)
- Water Pollutants, Chemical results in decreased spermatogenesis, in Testis, Spermatozoa (PMID 39475066)
- Water Pollutants, Chemical results in decreased T cell differentiation, in T-Lymphocytes (PMID 29718478)
- Water Pollutants, Chemical results in decreased triglyceride biosynthetic process, in Serum (PMID 22899542)
